coumachlor
Homo sapiens, Comparative Toxicogenomics Database, MeSH C412550

Coumachlor results in decreased activity of protein:
- VKORC1, VKORC1L1 (PMID 29581108)

Interactions in context:
- coumachlor inhibits the reaction [VKORC1 protein results in increased reduction of Vitamin K 1] (PMID 29581108)
- coumachlor inhibits the reaction [VKORC1 protein results in increased reduction of vitamin K1 oxide] (PMID 29581108)
- coumachlor inhibits the reaction [VKORC1L1 protein results in increased reduction of Vitamin K 1] (PMID 29581108)
- coumachlor inhibits the reaction [VKORC1L1 protein results in increased reduction of vitamin K1 oxide] (PMID 29581108)
